NOC3L: innate immunity interactions
Curated in InnateDB. Organism: Homo sapiens.

Complex of 37 interactors (physical association). anti tag coimmunoprecipitation, epithelial cell, embryonic kidney cell line, PMID 21903422